Automatic matches of the figure's words to Homo sapiens gene names (unchecked): CDKN2C, USP9X, SMAD1, SMAD2, LAMC3, SIRT7, CDKN2B, TGIF2, TRIM33, SKI, ITGA3, SMAD4, CDKN2A, THBS1, DRAP1, DLX1, FOXO3, MDM2, CDK4, CDK6, ITGB1, SMAD3, CD151

Caption: Gene–gene interaction network for CDKN2A, ITGA3, SMAD4 and SIRT7. The functional association network of CDKN2A, ITGA3, SMAD4 and SIRT7 genes, using GeneMANIA, displayed physical interaction between ITGA3 and SIRT7 and co-expression of CDKN2A and SMAD4. The 4 central nodes represent our target genes surrounded by 20 nodes representing genes that greatly correlated with the target genes in terms of co-expression, prediction, pathway, and shared protein domains. The top five genes displaying the greatest correlations with these targets were SMAD1, SMAD2, FOXO3, CDK4 and ITGB1. With regard to other human genes, ITGA3 showed physical interaction and co-expression with CD151 and ITGB1, and also co-localisation and shared protein domain with the latter. CDKN2A demonstrated physical interaction with CDK6, CDK4, CDKN2B and CDKN2C; co-expression with CDK6 and CDKN2C; shared pathway with CDK4 and CdK6; shared protein domain with CDKN2B and CDKN2C. SMAD4 displayed physical interaction with SMAD1, SMAD2, SMAD3, SKI, USP9X, TRIM33, FOXO3 and TGIF2; shared pathway with SMAD1, SMAD2, SMAD3, SKI, FOXO3 and TGIF2; co-expression with SMAD2, USP9X and TGIF2; gene interaction with USP9X; shared protein domain with SMAD1, SMAD2 and SMAD3. The figure was created with GeneMANIA
Paper: CDKN2A, ITGA3, SMAD4 and SIRT7 gene expression in human cutaneous squamous cell carcinoma development and pre-clinical diagnosis. Karzan G. Khidhir, et al. BMC Cancer. 2026;26(NA). PMC13182098, F6
Pathway figure: Gene–gene interaction network for CDKN2A, ITGA3, SMAD4 and SIRT7
